SCN1B (Homo sapiens): relations recorded in PathBank
The pairs below are inferred automatically from reactions and complexes. Any citations are for those, not for the pair itself.

SCN1B catalyses a step that follows the step catalysed by ATP1B4; HCN4; SLC28A1; SLC28A2; SLC28A3; SLC29A1; SLC4A4 [PMID 1309946, 1325650, 7720699, 8626462, 8987816, 9037075 and 47 more].
SCN1B catalyses a step that precedes the step catalysed by ATP1B4; SLC28A1; SLC8A1.